MNXR167229: reaction in the MetaNetX namespace

Reaction: malonyl-CoA + (15Z,18Z,21Z,24Z)-triacontatetraenoyl-CoA + H(+) = CO2 + 3-oxo-(17Z,20Z,23Z,26Z)-dotriacontatetraenoyl-CoA + CoA
Mass and charge balanced.
Compounds:
- malonyl-CoA (MNXM1106093; chebi:57384), C24H33N7O19P3S, charge -5, SMILES CC(C)(COP(=O)([O-])OP(=O)([O-])OC[C@H]1O[C@@H](N2C=NC3=C2N=CN=C3N)[C@H](O)[C@@H]1OP(=O)([O-])[O-])[C@@H](O)C(=O)NCCC(=O)NCCSC(=O)CC(=O)[O-]
- (15Z,18Z,21Z,24Z)-triacontatetraenoyl-CoA (MNXM145944; chebi:74287), C51H82N7O17P3S, charge -4, SMILES CCCCC/C=C\C/C=C\C/C=C\C/C=C\CCCCCCCCCCCCCC(=O)SCCNC(=O)CCNC(=O)[C@H](O)C(C)(C)COP(=O)([O-])OP(=O)([O-])OC[C@H]1O[C@@H](N2C=NC3=C2N=CN=C3N)[C@H](O)[C@@H]1OP(=O)([O-])[O-]
- H(+) (MNXM1; mnx:PROTON), H, charge 1, SMILES [H+]
- CO2 (MNXM13; chebi:16526), CO2, charge 0, SMILES O=C=O
- 3-oxo-(17Z,20Z,23Z,26Z)-dotriacontatetraenoyl-CoA (MNXM146094; chebi:74288), C53H84N7O18P3S, charge -4, SMILES CCCCC/C=C\C/C=C\C/C=C\C/C=C\CCCCCCCCCCCCCC(=O)CC(=O)SCCNC(=O)CCNC(=O)[C@H](O)C(C)(C)COP(=O)([O-])OP(=O)([O-])OC[C@H]1O[C@@H](N2C=NC3=C2N=CN=C3N)[C@H](O)[C@@H]1OP(=O)([O-])[O-]
- CoA (MNXM727276; chebi:57287), C21H32N7O16P3S, charge -4, SMILES CC(C)(COP(=O)([O-])OP(=O)([O-])OC[C@H]1O[C@@H](N2C=NC3=C2N=CN=C3N)[C@H](O)[C@@H]1OP(=O)([O-])[O-])[C@@H](O)C(=O)NCCC(=O)NCCS

The same reaction in each source database:
- Rhea 36915: (15Z,18Z,21Z,24Z)-triacontatetraenoyl-CoA + malonyl-CoA + H(+) = 3-oxo-(17Z,20Z,23Z,26Z)-dotriacontatetraenoyl-CoA + CO2 + CoA
